MNXR184979: Maltose phosphorylase

Reaction: D-maltose + phosphate = beta-D-glucose 1-phosphate + D-glucose
Mass and charge balanced.
Compounds:
- D-maltose (MNXM1106000; chebi:17306), C12H22O11, charge 0, SMILES OC[C@H]1O[C@H](O[C@H]2[C@H](O)[C@@H](O)C(O)O[C@@H]2CO)[C@H](O)[C@@H](O)[C@@H]1O
- phosphate (MNXM9; chebi:43474), HO4P, charge -2, SMILES [H]OP(=O)([O-])[O-]
- beta-D-glucose 1-phosphate (MNXM1106066; chebi:57684), C6H11O9P, charge -2, SMILES O=P([O-])([O-])O[C@@H]1O[C@H](CO)[C@@H](O)[C@H](O)[C@H]1O
- D-glucose (MNXM1364061; chebi:4167), C6H12O6, charge 0, SMILES OC[C@H]1OC(O)[C@H](O)[C@@H](O)[C@@H]1O
EC numbers: 2.4.1.8 (maltose phosphorylase)

The same reaction in each source database:
- BiGG MPL (Maltose phosphorylase): D-Glucose + Beta D Glucose 1 phosphate C6H11O9P = Maltose C12H22O11 + Phosphate
- KEGG R01555 (maltose:phosphate 1-beta-D-glucosyltransferase): Maltose + Orthophosphate <=> D-Glucose + beta-D-Glucose 1-phosphate
- KEGG R06040 (maltose:phosphate 1-beta-D-glucosyltransferase): Maltose + Orthophosphate <=> D-Glucose + beta-D-Glucose 1-phosphate
- MetaCyc MALTOSE-PHOSPHORYLASE-RXN: phosphate + maltose => beta-D-glucopyranose 1-phosphate + D-glucopyranose
- Rhea 21116: D-maltose + phosphate = beta-D-glucose 1-phosphate + D-glucose
- ModelSEED rxn01132 (Maltose:phosphate 1-beta-D-glucosyltransferase; Maltose:orthophosphate 1-beta-D-glucosyltransferase; R01555; maltose:phosphate 1-beta-D-glucosyltransferase; maltosephosphorylase): Phosphate + Maltose = D-Glucose + beta-D-Glucose 1-phosphate
- ModelSEED rxn43121: Phosphate + beta-Maltose = D-Glucose + beta-D-Glucose 1-phosphate
